MNXR95586: 1-acylglycerol-3-phosphate O-acyltransferase 1 (C16:0, C18:2)

Reaction: Phosphatidic acid (homo sapiens, C16:0, C18:2) + CoA = Lysophosphatidic acid (homo sapiens, C16:0) + (9Z,12Z)-octadecadienoyl-CoA
Not balanced or not checked.
Compounds:
- Phosphatidic acid (homo sapiens, C16:0, C18:2) (MNXM146430; biggM:pa_hs_16_0_18_2)
- CoA (MNXM727276; chebi:57287), C21H32N7O16P3S, charge -4, SMILES CC(C)(COP(=O)([O-])OP(=O)([O-])OC[C@H]1O[C@@H](N2C=NC3=C2N=CN=C3N)[C@H](O)[C@@H]1OP(=O)([O-])[O-])[C@@H](O)C(=O)NCCC(=O)NCCS
- Lysophosphatidic acid (homo sapiens, C16:0) (MNXM147139; biggM:alpa_hs_16_0)
- (9Z,12Z)-octadecadienoyl-CoA (MNXM735506; chebi:57383), C39H62N7O17P3S, charge -4, SMILES CCCCC/C=C\C/C=C\CCCCCCCC(=O)SCCNC(=O)CCNC(=O)[C@H](O)C(C)(C)COP(=O)([O-])OP(=O)([O-])OC[C@H]1O[C@@H](N2C=NC3=C2N=CN=C3N)[C@H](O)[C@@H]1OP(=O)([O-])[O-]

The same reaction in each source database:
- BiGG AGPAT1_16_0_18_4 (1-acylglycerol-3-phosphate O-acyltransferase 1 (C16:0, C18:2)): Coenzyme A + Phosphatidic acid (homo sapiens, C16:0, C18:2) = Linoleic coenzyme A + Lysophosphatidic acid (homo sapiens, C16:0)
